Flt3: innate immunity interactions
Curated in InnateDB. Organism: Mus musculus.

- Flt3 interacts with Runx3 (physical association; Flt3 dna). chromatin immunoprecipitation array, dendritic cell, bone marrow, PMID 24204843